Pathway: L-lysine biosynthesis via DAP pathway
Organism: Listeria ivanovii

Class: Amino-acid biosynthesis

Sub-pathway: LL-2,6-diaminopimelate from (S)-tetrahydrodipicolinate (acetylase route)
Step 1 of 3: 2,3,4,5-tetrahydropyridine-2,6-dicarboxylate N-acetyltransferase, gene dapH, UniProt Q6LAN4, EC 2.3.1.89
  (S)-2,3,4,5-tetrahydrodipicolinate + acetyl-CoA + H2O = L-2-acetamido-6-oxoheptanedioate + CoA [RHEA:13085]
  Function: Catalyzes the transfer of an acetyl group from acetyl-CoA to tetrahydrodipicolinate.
  Evidence for the pathway: by sequence model
Step 3 of 3: N-acetyldiaminopimelate deacetylase, UniProt Q6LAN3, EC 3.5.1.47
  N-acetyl-(2S,6S)-2,6-diaminopimelate + H2O = (2S,6S)-2,6-diaminopimelate + acetate [RHEA:20405]
  Evidence for the pathway: by sequence model
